Signaling pathways regulating macrophage (Mφ) polarization
Unraveling Macrophage Polarization: Functions, Mechanisms, and “Double-Edged Sword” Roles in Host Antiviral Immune Responses. Meng Yao, et al. Int J Mol Sci. 2024 Nov;25(22). PMC11593441, F4

Signaling pathways regulating macrophage (Mφ) polarization. Distinct transcription factors and signaling pathways influence the polarization of M1 and M2 Mφs. The JAK/STAT, PI3K/Akt, JNK, Notch and TLR signaling pathways serve as primary examples of these regulatory mechanisms. Interferon gamma (IFN-γ) binds to its receptor, interferon gamma receptor (IFNGR), leading to the polarization of Mφs toward the M1 phenotype by phosphorylating STAT1 and activating the JAK/STAT1 signaling pathway. This process also initiates the transcription of IFN-stimulated genes. The binding of interleukin 4 (IL-4) or IL-13 to their respective receptors results in the activation of STAT3 or STAT6, respectively; this promotes the transcription of anti-inflammatory cytokines that drive Mφs toward an anti-inflammatory M2 phenotype. Additionally, upon interaction with its receptor, the Notch protein is activated and the Notch intracellular domain (NICD) is translocated to the nucleus. This event subsequently enhances the production of pro-inflammatory cytokines and M1-related encoding genes like mastermind-like transcriptional coactivator (MAML) and CBF1/Su(H)/LAG-1 (CSL). There are no precise limits to the PI3K/Akt/mTOR signaling pathway’s ability to control M1 and M2 Mφs. IL-1 and IL-4 activate the JNK signaling pathway, which causes Mφ polarization toward the M1 and M2 phenotypes, respectively. The MyD88-independent pathway of the TLR4 signaling pathway mainly activates interferon regulatory factor 3 (IRF3) to induce type I IFNs. DLL4, delta-like ligand 4; CRR2, C-C motif chemokine receptor 2; JNK, c-Jun N-terminal kinase; JAK, Janus kinase; STAT, signal transducer and activator of transcription; MAPK, mitogen-activated protein kinase; mTOR, mammalian target of rapamycin; Arg-1, arginase 1; AP-1, activator protein 1; ACE, angiotensin-converting enzyme

Text mining of the figure suggests these Homo sapiens genes: TLR4, TIRAP, NOTCH1, CCR2, MYD88, STAT1, TRAF3, TRAF6, STAT6, ACE, MTOR, IRF3, STAT3, ARG1, IRF5, IL10
